L-tryptophan = indole + 2-aminoprop-2-enoate
Rhea reaction RHEA:42976

Left side:
- L-tryptophan [L-tryptophan zwitterion]: CHEBI:57912; formula C11H12N2O2, charge 0; SMILES [NH3+][C@@H](Cc1c[nH]c2ccccc12)C(=O)[O-]
Right side:
- indole [1H-indole]: CHEBI:16881; formula C8H7N, charge 0; SMILES c1ccc2[nH]ccc2c1
- 2-aminoprop-2-enoate [2-ammonioprop-2-enoate]: CHEBI:76565; formula C3H5NO2, charge 0; SMILES C=C([NH3+])C(=O)[O-]
Reaction SMILES (left to right): [NH3+][C@@H](CC1=CNC2=C1C=CC=C2)C(=O)[O-]>>C1=CC2=C/C=C\C=C\2N1.C=C([NH3+])C(=O)[O-]
Status: approved, chemically balanced.
Cross-references: EcoCyc RXN-15578; MetaCyc RXN-15578
Comment: RHEA:42976 part of RHEA:19553

Literature: PMID:16790938, PMID:9551100, PMID:236639
